HERC2P10 (Homo sapiens): relations recorded in Comparative Toxicogenomics Database

HERC2P10 is affected by Dasatinib [PMID 20579391]; aristolochic acid A [PMID 33212167]; gold molecular entity [PMID 34973136].